MNXR172943: reaction in the MetaNetX namespace

Reaction: prosolanapyrone II + O2 = (-)-solanapyrone A + H2O2
Mass and charge balanced.
Compounds:
- prosolanapyrone II (MNXM5284; chebi:38238), C18H24O4, charge 0, SMILES C/C=C/C=C/CCCC/C=C/C1=CC(OC)=C(CO)C(=O)O1
- O2 (MNXM735438; chebi:15379), O2, charge 0, SMILES O=O
- (-)-solanapyrone A (MNXM5352; chebi:38229), C18H22O4, charge 0, SMILES COC1=C(C=O)C(=O)OC([C@H]2[C@@H]3CCCC[C@@H]3C=C[C@@H]2C)=C1
- H2O2 (MNXM732620; chebi:16240), H2O2, charge 0, SMILES [H]OO[H]
EC numbers: 1.1.3.42 (prosolanapyrone-II oxidase); 5.5.1.20 (prosolanapyrone-III cycloisomerase)

The same reaction in each source database:
- SABIO-RK 15175: O2 + Prosolanapyrone II = H2O2 + Solanapyrone A
